L-leucine biosynthesis in Brucella abortus (strain S19)

Class: Amino-acid biosynthesis

Sub-pathway: L-leucine from 3-methyl-2-oxobutanoate
Step 2 of 4: 3-isopropylmalate dehydratase large subunit, gene leuC (BAbS19_I17870), UniProt B2S860, EC 4.2.1.33
  (2R,3S)-3-isopropylmalate = (2S)-2-isopropylmalate [RHEA:32287]
  Cofactors: [4Fe-4S] cluster
  Evidence for the pathway: by sequence model
Step 2 of 4: 3-isopropylmalate dehydratase small subunit, gene leuD (BAbS19_II03340), UniProt B2SAF6, EC 4.2.1.33
  (2R,3S)-3-isopropylmalate = (2S)-2-isopropylmalate [RHEA:32287]
  Evidence for the pathway: by sequence model
